A biochemical reaction

[Equation]
Gibberellin A24 <=> Gibberellin A9 + CO2

[Compounds]
- CO2 (C00011, CO2)
- Gibberellin A24 (C11861, C20H26O5)
- Gibberellin A9 (C11863, C19H24O4)

[Substrate-product pairs]
- Gibberellin A24 / Gibberellin A9 (RC01596)

[Pathways]
- Diterpenoid biosynthesis (map00904)
- Metabolic pathways (map01100)
- Biosynthesis of secondary metabolites (map01110)

[Modules]
- Gibberellin A4/A1 biosynthesis, GA12/GA53 => GA4/GA1 (M00928)

Name of this reaction: (gibberellin-44),2-oxoglutarate:oxygen oxidoreductase
KEGG reaction R06326

[Enzymes]
- gibberellin-44 dioxygenase (EC 1.14.11.12)

[Orthologs]
- gibberellin-44 dioxygenase (GA20ox, K05282): Arabidopsis GA20OX5, GA20OX4, GA20OX1, GA20OX3, GA20OX2

[Comment]
- GA 20-oxidase(2-oxoglutarate dependent dioxygenase),GA20ox
- unclear reaction
